Organism: Acinetobacter baumannii (strain ACICU)

Sub-pathway: biotin from 7,8-diaminononanoate
Step 2 of 2: Biotin synthase, gene bioB (ACICU_01554), UniProt B2HYX9, EC 2.8.1.6
  (4R,5S)-dethiobiotin + (sulfur carrier)-SH + 2 reduced [2Fe-2S]-[ferredoxin] + 2 S-adenosyl-L-methionine = (sulfur carrier)-H + biotin + 2 5'-deoxyadenosine + 2 L-methionine + 2 oxidized [2Fe-2S]-[ferredoxin] [RHEA:22060]
  Cofactors: [4Fe-4S] cluster, [2Fe-2S] cluster
  Function: Catalyzes the conversion of dethiobiotin (DTB) to biotin by the insertion of a sulfur atom into dethiobiotin via a radical-based mechanism.
  Evidence for the pathway: by sequence model

Pathway: biotin biosynthesis (cofactor biosynthesis) in Acinetobacter baumannii (strain ACICU).
